Reduced levels of BDNF leads to Decreased, neuroplasticity
Key event relationship 3847, AOP-Wiki
Upstream event: Reduced levels of BDNF
Downstream event: Decreased, neuroplasticity

Part of:
- Mental stress to depression (AOP 221)
- Binding of Alpha 1-Adrenergics to Agonists Leading to Depression (AOP 604)